Organism: Homo sapiens
Source: DIANA-TarBase

Experimentally supported targets (129):
UBE4A, XIAP, TPP1, ADAMTS4, ELMO1, FLCN, HELZ, GCN1, ZBED4, WNK1, MTHFD2, TENT5A, DCHS1, NPIPB4, DAGLB, BCLAF1, BAHD1, SRSF2, KIF1B, FBXW11, DPF2, LIMD2, TM9SF1, PDRG1, PNRC2,
AMMECR1L, MAML2, ZNF462, CCDC88A, PEBP1, ACER3, CARS1, RBM25, DR1, ECHDC2, CCT4, TNPO1, CDC23, ARHGEF3, SDK1, RNF123, MPZL3, JUP, PROSER1, TAOK1, DTD2, RGS16, YEATS2, BCOR, LTBP3,
MCM5, FKBP10, TBL1XR1, SRD5A3, VMP1, PSD, RAP2B, FGFR1, ERN1, BUD23, MECP2, STAG2, CNOT9, MGMT, SF3B1, GPBP1L1, PLXNA2, SLC30A7, FOS, CSGALNACT2, SRRM2, KRT18, FOXJ2, MYADM, ARID1A,
AHCYL1, MCFD2, GAREM1, CPEB4, PSAP, TMEM127, SHOC2, FAM222B, HSPG2, ATG9B, ANKHD1-EIF4EBP3, MGST1, RPL4, GRN, CIMAP1C, SHISA5, CC2D1B, TUBA1B, ZBTB41, TSPAN17, PCF11, RNF103, COL6A1, DLK1, JAK1,
TMEM106B, SARM1, RTN4, TUBA4A, ABCB1, G3BP2, AKIRIN2, SFT2D3, AAMDC, DCAF5, PLEKHG3, NRIP1, SERPINA1, MYOF, ZNF451, ICE1, ACSL1, SMARCA5, ZNF641, CBX5, ARHGEF12, GATAD2B, AKR7A2, STAU1, TUBA3C,
PLCL2, SERPINA7, LARP4, SMARCA4

microRNA: hsa-miR-3619-5p
